Organism: Pectobacterium atrosepticum (strain SCRI 1043 / ATCC BAA-672) (Erwinia carotovora subsp. atroseptica)

Member: Malonyl-[acyl-carrier protein] O-methyltransferase, gene bioC (ECA2823), UniProt Q6D3C1, EC 2.1.1.197
  malonyl-[ACP] + S-adenosyl-L-methionine = malonyl-[ACP] methyl ester + S-adenosyl-L-homocysteine [RHEA:17105]
  Function: Converts the free carboxyl group of a malonyl-thioester to its methyl ester by transfer of a methyl group from S-adenosyl-L-methionine (SAM). It allows to synthesize pimeloyl-ACP via the fatty acid synthetic pathway.
  Evidence for the pathway: by sequence model
Member: 8-amino-7-oxononanoate synthase, gene bioF (ECA2824), UniProt Q6D3C0, EC 2.3.1.47
  6-carboxyhexanoyl-[ACP] + L-alanine + H(+) = (8S)-8-amino-7-oxononanoate + holo-[ACP] + CO2 [RHEA:42288]
  Cofactors: pyridoxal 5'-phosphate
  Evidence for the pathway: by sequence model
Member: Pimeloyl-[acyl-carrier protein] methyl ester esterase, gene bioH (ECA4132), UniProt Q6CZL9, EC 3.1.1.85
  6-carboxyhexanoyl-[ACP] methyl ester + H2O = 6-carboxyhexanoyl-[ACP] + methanol + H(+) [RHEA:42700]
  Location: Cytoplasm
  Function: The physiological role of BioH is to remove the methyl group introduced by BioC when the pimeloyl moiety is complete. It allows to synthesize pimeloyl-ACP via the fatty acid synthetic pathway through the hydrolysis of the ester bonds of pimeloyl-ACP esters.
  Evidence for the pathway: by sequence model

Sub-pathway: biotin from 7,8-diaminononanoate
Step 2 of 2: Biotin synthase, gene bioB (ECA2825), UniProt Q6D3B9, EC 2.8.1.6
  (4R,5S)-dethiobiotin + (sulfur carrier)-SH + 2 reduced [2Fe-2S]-[ferredoxin] + 2 S-adenosyl-L-methionine = (sulfur carrier)-H + biotin + 2 5'-deoxyadenosine + 2 L-methionine + 2 oxidized [2Fe-2S]-[ferredoxin] [RHEA:22060]
  Cofactors: [4Fe-4S] cluster, [2Fe-2S] cluster
  Function: Catalyzes the conversion of dethiobiotin (DTB) to biotin by the insertion of a sulfur atom into dethiobiotin via a radical-based mechanism.
  Evidence for the pathway: by sequence model

Pathway: biotin biosynthesis (cofactor biosynthesis) in Pectobacterium atrosepticum (strain SCRI 1043 / ATCC BAA-672) (Erwinia carotovora subsp. atroseptica).
